Reaction: 11-cis-Retinal <-> Iodopsin (SABIO-RK)
Pathways: Retinol metabolism
KEGG Reaction: R03836